Biosynthesis of vibrioferrin in Vibrio alginolyticus

Organism: Vibrio alginolyticus (NCBI taxon 663)
Biosynthetic class: other
Locus: DQ201184.2
Annotation: completeness unknown, quality questionable.

Compounds
vibrioferrin: C16H22N2O12, 434.1173 Da; SMILES C[C@@H](C(=O)NCCC(C(=O)O)C(CC(=O)O)(C(=O)O)O)N1C(=O)CC[C@]1(C(=O)O)O; bioactivity: siderophore; database ids pubchem:197680

Genes, in cluster order
pvsE (ABM30201.1; 400 aa, - strand): PvsE. predicted role: biosynthetic, additional; domains Orn_DAP_Arg_deC, Orn_Arg_deC_N
pvsD (ABM30202.1; 609 aa, - strand): PvsD. predicted role: biosynthetic; domains IucA_IucC
pvsC (ABM30203.1; 421 aa, - strand): PvsC
pvsB (ABM30204.1; 506 aa, - strand): PvsB. predicted role: biosynthetic; domains IucA_IucC
pvsA (ABM30209.1; 399 aa, - strand): PvsA
psuA (ABB02669.2; 592 aa, + strand): PsuA. predicted role: transport
pvuA (ABB02670.1; 712 aa, + strand): PvuA. predicted role: transport
pvuB (ABM30205.1; 307 aa, + strand): PvuB. predicted role: transport
pvuC (ABM30206.1; 345 aa, + strand): PvuC. predicted role: transport
pvuD (ABM30207.1; 323 aa, + strand): PvuD. predicted role: transport
pvuE (ABM30208.1; 254 aa, + strand): PvuE. predicted role: transport

References: PMID 17593352